Curated chemical-gene interactions, Comparative Toxicogenomics Database (part 11 of 14)
Organism: Homo sapiens

- the compound results in increased expression of and results in increased activity of MMP1 protein (PMID 15982688, 24469321)
- Tretinoin promotes the reaction [the compound results in increased expression of MMP1 mRNA] (PMID 15075337)
- 3'-methoxy-4'-nitroflavone inhibits the reaction [the compound results in increased expression of MMP12 mRNA] (PMID 21441140)
- [the compound co-treated with Cycloheximide] results in increased expression of MMP13 mRNA (PMID 19684285)
- 3'-methoxy-4'-nitroflavone inhibits the reaction [the compound results in increased expression of MMP2 mRNA] (PMID 19147701)
- AG 1879 inhibits the reaction [the compound results in increased expression of MMP2 mRNA] (PMID 19147701)
- EGTA acetoxymethyl ester inhibits the reaction [the compound results in increased expression of MMP2 mRNA] (PMID 19147701)
- methyl arachidonylfluorophosphonate inhibits the reaction [the compound results in increased expression of MMP2 mRNA] (PMID 19147701)
- the compound results in increased expression of and results in increased activity of MMP2 protein (PMID 15982688)
- 13-hydroxy-10-oxo-11-octadecenoic acid inhibits the reaction [the compound results in increased expression of MMP3 mRNA] (PMID 20865247)
- the compound inhibits the reaction [Progesterone results in decreased secretion of MMP3 protein] (PMID 16009159)
- zerumbone inhibits the reaction [the compound results in increased expression of MMP3 mRNA] (PMID 20865247)
- the compound inhibits the reaction [Progesterone results in decreased secretion of MMP7 protein] (PMID 16009159)
- Resveratrol inhibits the reaction [the compound results in increased activity of MMP9 protein] (PMID 19371443)
- Resveratrol inhibits the reaction [the compound results in increased expression of MMP9 mRNA] (PMID 19371443)
- the compound results in increased expression of and results in increased activity of MMP9 protein (PMID 15982688)
- [the compound co-treated with 2-methyl-2H-pyrazole-3-carboxylic acid (2-methyl-4-o-tolylazophenyl)amide] results in increased expression of MNS1 mRNA (PMID 29704546)
- Cycloheximide inhibits the reaction [the compound results in decreased expression of MNX1 mRNA] (PMID 11007951)
- Cycloheximide inhibits the reaction [the compound results in increased expression of MPG mRNA] (PMID 11007951)
- [Estradiol co-treated with the compound] results in decreased expression of MPPED2 mRNA (PMID 19619570)
- Endosulfan inhibits the reaction [the compound results in decreased expression of MRC1 mRNA] (PMID 26159488)
- [the compound co-treated with Cycloheximide] affects the expression of MRPS7 mRNA (PMID 19684285)
- Cycloheximide inhibits the reaction [the compound results in decreased expression of MSH3 mRNA] (PMID 11007951)
- [the compound co-treated with 2-methyl-2H-pyrazole-3-carboxylic acid (2-methyl-4-o-tolylazophenyl)amide] results in increased expression of MSH5 mRNA (PMID 29704546)
- [Estradiol co-treated with the compound] results in decreased expression of MT1F mRNA (PMID 19619570)
- [Estradiol co-treated with the compound] results in decreased expression of MT1H mRNA (PMID 19619570)
- [Estradiol co-treated with the compound] results in decreased expression of MT1HL1 mRNA (PMID 19619570)
- [Estradiol co-treated with the compound] results in decreased expression of MT1X mRNA (PMID 19619570)
- Dexamethasone promotes the reaction [the compound results in increased expression of MT2A mRNA] (PMID 23994556)
- [Estradiol co-treated with the compound] results in decreased expression of MT2A mRNA (PMID 19619570)
- the compound promotes the reaction [Dexamethasone results in increased expression of MT2A mRNA] (PMID 23994556)
- [the compound co-treated with Cycloheximide] results in increased expression of MTCH2 mRNA (PMID 19684285)
- [the compound co-treated with 2-methyl-2H-pyrazole-3-carboxylic acid (2-methyl-4-o-tolylazophenyl)amide] results in increased expression of MTHFD2 mRNA (PMID 29704546)
- [the compound co-treated with Cycloheximide] results in increased expression of MTMR7 mRNA (PMID 19684285)
- alpha-naphthoflavone inhibits the reaction [the compound results in decreased phosphorylation of MTOR protein] (PMID 22266097)
- Mifepristone inhibits the reaction [the compound results in decreased phosphorylation of MTOR protein] (PMID 22266097)
- PGR protein promotes the reaction [the compound results in decreased phosphorylation of MTOR protein] (PMID 22266097)
- 2-(2-amino-3-methoxyphenyl)-4H-1-benzopyran-4-one inhibits the reaction [the compound results in increased expression of MUC5AC mRNA] (PMID 20971882)
- 3'-methoxy-4'-nitroflavone inhibits the reaction [the compound results in increased expression of MUC5AC mRNA] (PMID 19372248)
- mithramycin A inhibits the reaction [the compound results in increased expression of MUC5AC mRNA] (PMID 20971882)
- RTKI cpd inhibits the reaction [the compound results in increased expression of MUC5AC mRNA] (PMID 20971882)
- SB 203580 inhibits the reaction [the compound results in increased expression of MUC5AC mRNA] (PMID 20971882)
- [Estradiol co-treated with the compound] results in decreased expression of MUC5B mRNA (PMID 19619570)
- Cycloheximide inhibits the reaction [the compound results in increased expression of MXD1 mRNA] (PMID 11007951)
- [the compound co-treated with Cycloheximide] results in increased expression of MXD3 mRNA (PMID 19684285)
- [Estradiol co-treated with the compound] results in decreased expression of MYB mRNA (PMID 19619570)
- [Estradiol co-treated with the compound] results in decreased expression of MYBL1 mRNA (PMID 19619570)
- [Endosulfan co-treated with the compound] results in increased expression of MYC mRNA (PMID 26159488)
- [the compound co-treated with Estradiol] results in increased expression of MYC protein (PMID 16327978)
- the compound inhibits the reaction [Estradiol results in increased expression of MYL6 mRNA] (PMID 11179685)
- [Estradiol co-treated with the compound] results in increased expression of MYO10 mRNA (PMID 19619570)
- [Estradiol co-treated with the compound] results in increased expression of MYO1B mRNA (PMID 19619570)
- [Estradiol co-treated with the compound] results in increased expression of N4BP3 mRNA (PMID 19619570)
- [the compound co-treated with 2-methyl-2H-pyrazole-3-carboxylic acid (2-methyl-4-o-tolylazophenyl)amide] results in increased expression of NADK2 mRNA (PMID 29704546)
- N-(2-(3H-indol-3-yl)ethyl)-9-isopropyl-2-(5-methyl-3-pyridyl)purin-6-amine inhibits the reaction [the compound results in increased expression of NANOG mRNA] (PMID 30203000)
- [Estradiol co-treated with the compound] results in increased expression of NAT1 mRNA (PMID 19619570)
- [Estradiol co-treated with the compound] results in decreased expression of NAV2 mRNA (PMID 19619570)
- [Estradiol co-treated with the compound] results in increased expression of NBEA mRNA (PMID 19619570)
- [the compound co-treated with 2-methyl-2H-pyrazole-3-carboxylic acid (2-methyl-4-o-tolylazophenyl)amide] results in decreased expression of NBEAL2 mRNA (PMID 29704546)
- [the compound co-treated with Cycloheximide] results in increased expression of NBR1 mRNA (PMID 19684285)
- [Endosulfan co-treated with the compound] results in increased expression of NCF2 mRNA (PMID 26159488)
- [Estradiol co-treated with the compound] results in increased expression of NCOA1 mRNA (PMID 19619570)
- [Estradiol co-treated with the compound] results in decreased expression of NDRG1 mRNA (PMID 19619570)
- 2-methyl-2H-pyrazole-3-carboxylic acid (2-methyl-4-o-tolylazophenyl)amide inhibits the reaction [the compound results in decreased expression of NDUFS1 mRNA] (PMID 23152189)
- alpha-naphthoflavone inhibits the reaction [the compound results in decreased expression of NDUFS1 mRNA] (PMID 23152189)
- 2-methyl-2H-pyrazole-3-carboxylic acid (2-methyl-4-o-tolylazophenyl)amide inhibits the reaction [the compound results in decreased expression of NDUFS3 mRNA] (PMID 23152189)
- alpha-naphthoflavone inhibits the reaction [the compound results in decreased expression of NDUFS3 mRNA] (PMID 23152189)
- [Estradiol co-treated with the compound] results in increased expression of NEDD4L mRNA (PMID 19619570)
- [Estradiol co-treated with the compound] results in increased expression of NEDD9 mRNA (PMID 19619570)
- [the compound co-treated with 2-methyl-2H-pyrazole-3-carboxylic acid (2-methyl-4-o-tolylazophenyl)amide] results in increased expression of NEDD9 mRNA (PMID 29704546)
- [Endosulfan co-treated with the compound] results in increased expression of NEIL3 mRNA (PMID 26159488)
- Cycloheximide inhibits the reaction [the compound results in decreased expression of NEK2 mRNA] (PMID 11007951)
- alpha-naphthoflavone inhibits the reaction [the compound affects the localization of NFATC1 protein] (PMID 19028555)
- Cyclosporine inhibits the reaction [the compound affects the localization of NFATC1 protein] (PMID 19028555)
- ammonium metavanadate affects the reaction [the compound affects the localization of NFE2L2 mRNA] (PMID 20599494)
- NFE2L2 mutant form inhibits the reaction [the compound results in increased expression of NQO1 protein] (PMID 24161444)
- Cycloheximide inhibits the reaction [the compound results in increased expression of NFKBIA mRNA] (PMID 11007951)
- [Estradiol co-treated with the compound] results in increased expression of NMI mRNA (PMID 19619570)
- [the compound co-treated with 2-methyl-2H-pyrazole-3-carboxylic acid (2-methyl-4-o-tolylazophenyl)amide] results in increased expression of NNT mRNA (PMID 29704546)
- Cycloheximide inhibits the reaction [the compound results in increased expression of NOS2 mRNA] (PMID 11007951)
- Cycloheximide inhibits the reaction [the compound results in increased expression of NOS3 mRNA] (PMID 11007951)
- [the compound co-treated with 2-methyl-2H-pyrazole-3-carboxylic acid (2-methyl-4-o-tolylazophenyl)amide] results in decreased expression of NOTCH1 mRNA (PMID 29704546)
- [Estradiol co-treated with the compound] results in decreased expression of NPAS3 mRNA (PMID 19619570)
- Cycloheximide inhibits the reaction [the compound results in decreased expression of NPY1R mRNA] (PMID 11007951)
- [Estradiol co-treated with the compound] results in decreased expression of NPY1R mRNA (PMID 19619570)
- [Estradiol co-treated with the compound] results in decreased expression of NPY5R mRNA (PMID 19619570)
- 2-(2-amino-3-methoxyphenyl)-4H-1-benzopyran-4-one inhibits the reaction [the compound results in increased expression of NQO1 mRNA] (PMID 9495809)
- Acetylcysteine inhibits the reaction [the compound results in increased expression of NQO1 mRNA] (PMID 15044633)
- Acetylcysteine inhibits the reaction [the compound results in increased expression of NQO1 protein] (PMID 15044633)
- ammonium metavanadate inhibits the reaction [the compound results in increased expression of and results in increased activity of NQO1 protein] (PMID 20599494)
- ammonium metavanadate inhibits the reaction [the compound results in increased expression of NQO1 mRNA] (PMID 20599494)
- Cacodylic Acid promotes the reaction [the compound results in increased expression of and results in increased activity of NQO1 protein] (PMID 24161444)
- Cacodylic Acid promotes the reaction [the compound results in increased expression of NQO1 mRNA] (PMID 24161444)
- Mercuric Chloride promotes the reaction [the compound results in increased expression of and results in increased activity of NQO1 protein] (PMID 21843634)
- Mercuric Chloride promotes the reaction [the compound results in increased expression of NQO1 mRNA] (PMID 21843634)
- monomethylarsonic acid promotes the reaction [the compound results in increased activity of NQO1 protein] (PMID 24161444)
- monomethylarsonic acid promotes the reaction [the compound results in increased expression of NQO1 mRNA] (PMID 24161444)
- [the compound co-treated with Mitomycin co-treated with Oxygen deficiency] affects the activity of NQO1 protein (PMID 16226770)
- [the compound co-treated with Mitomycin] results in decreased activity of NQO1 protein (PMID 16226770)
- the compound promotes the reaction [sulforaphane results in increased expression of NQO1 mRNA] (PMID 23583297)
- the compound results in increased expression of and results in increased activity of NQO1 protein (PMID 20599494, 21843634, 24161444)
- TGFB1 protein inhibits the reaction [the compound results in increased expression of NQO1 mRNA] (PMID 9145908, 9405238)
- trimethylarsine oxide promotes the reaction [the compound results in increased expression of and results in increased activity of NQO1 protein] (PMID 24161444)
- trimethylarsine oxide promotes the reaction [the compound results in increased expression of NQO1 mRNA] (PMID 24161444)
- NR0B2 protein inhibits the reaction [the compound results in increased expression of UGT1A6 mRNA] (PMID 11368516)
- [the compound co-treated with 2-methyl-2H-pyrazole-3-carboxylic acid (2-methyl-4-o-tolylazophenyl)amide] results in increased expression of NR1D2 mRNA (PMID 29704546)
- [the compound co-treated with Cycloheximide] results in increased expression of NR1H3 mRNA (PMID 19684285)
- Dexamethasone inhibits the reaction [the compound results in decreased expression of NR3C1 protein] (PMID 17552871)
- [the compound co-treated with Dexamethasone] results in decreased expression of NR3C1 (PMID 19356061)
- [the compound co-treated with 2-methyl-2H-pyrazole-3-carboxylic acid (2-methyl-4-o-tolylazophenyl)amide] results in increased expression of NR4A2 mRNA (PMID 29704546)
- 2-methyl-2H-pyrazole-3-carboxylic acid (2-methyl-4-o-tolylazophenyl)amide affects the reaction [the compound results in increased expression of NR5A2 mRNA] (PMID 29704546)
- the compound promotes the reaction [NRIP1 protein binds to TSKU promoter] (PMID 22071320)
- [the compound promotes the reaction [NRIP1 protein binds to TSKU promoter]] which results in decreased expression of TSKU mRNA (PMID 22071320)
- [the compound co-treated with 2-methyl-2H-pyrazole-3-carboxylic acid (2-methyl-4-o-tolylazophenyl)amide] results in decreased expression of NSMF mRNA (PMID 29704546)
- [Estradiol co-treated with the compound] results in decreased expression of NT5C2 mRNA (PMID 19619570)
- [the compound co-treated with Cycloheximide] results in increased expression of NUCKS1 mRNA (PMID 19684285)
- the compound promotes the reaction [Estradiol results in decreased expression of NUP133 mRNA] (PMID 11179685)
- [Triiodothyronine co-treated with the compound] results in decreased expression of NUP214 mRNA (PMID 14761676)
- [the compound co-treated with 2-methyl-2H-pyrazole-3-carboxylic acid (2-methyl-4-o-tolylazophenyl)amide] results in increased expression of NUPR1 mRNA (PMID 29704546)
- [Estradiol co-treated with the compound] results in increased expression of OAS1 mRNA (PMID 19619570)
- [Estradiol co-treated with the compound] results in decreased expression of OAS2 mRNA (PMID 19619570)
- [Estradiol co-treated with the compound] results in increased expression of OAS3 mRNA (PMID 19619570)
- [Estradiol co-treated with the compound] results in decreased expression of OASL mRNA (PMID 19619570)
- [the compound co-treated with Cycloheximide] results in increased expression of OPRK1 mRNA (PMID 19684285)
- Endosulfan inhibits the reaction [the compound results in decreased expression of OR10R2 mRNA] (PMID 26159488)
- the compound inhibits the reaction [Endosulfan results in increased expression of OR2T4 mRNA] (PMID 26159488)
- the compound inhibits the reaction [Endosulfan results in decreased expression of OR2U1P mRNA] (PMID 26159488)
- Endosulfan inhibits the reaction [the compound results in decreased expression of OR7E18P mRNA] (PMID 26159488)
- [Endosulfan co-treated with the compound] results in increased expression of ORC1 mRNA (PMID 26159488)
- [the compound co-treated with 2-methyl-2H-pyrazole-3-carboxylic acid (2-methyl-4-o-tolylazophenyl)amide] results in decreased expression of OSBP2 mRNA (PMID 29704546)
- [the compound co-treated with 2-methyl-2H-pyrazole-3-carboxylic acid (2-methyl-4-o-tolylazophenyl)amide] results in increased expression of OSBPL6 mRNA (PMID 29704546)
- [Estradiol co-treated with the compound] results in decreased expression of OSMR mRNA (PMID 19619570)
- [Endosulfan co-treated with the compound] results in decreased expression of OTC mRNA (PMID 26159488)
- [the compound co-treated with 2-methyl-2H-pyrazole-3-carboxylic acid (2-methyl-4-o-tolylazophenyl)amide] results in decreased expression of OTUB2 mRNA (PMID 29704546)
- [Estradiol co-treated with the compound] results in increased expression of OTULINL mRNA (PMID 19619570)
- [the compound co-treated with 2-methyl-2H-pyrazole-3-carboxylic acid (2-methyl-4-o-tolylazophenyl)amide] results in decreased expression of P2RY6 mRNA (PMID 29704546)
- [Estradiol co-treated with the compound] results in decreased expression of P4HA2 mRNA (PMID 19619570)
- [Estradiol co-treated with the compound] results in increased expression of PADI3 mRNA (PMID 19619570)
- [Estradiol co-treated with the compound] results in decreased expression of PAM mRNA (PMID 19619570)
- the compound inhibits the reaction [Estradiol results in increased expression of PAPOLA mRNA] (PMID 11179685)
- [the compound co-treated with Cycloheximide] results in increased expression of PAPPA mRNA (PMID 19684285)
- [Estradiol co-treated with the compound] results in decreased expression of PAPSS2 mRNA (PMID 19619570)
- [3-aminobenzamide results in decreased activity of PARP1 protein] inhibits the reaction [the compound results in decreased abundance of NAD] (PMID 17669606)
- [3-aminobenzamide results in decreased activity of PARP1 protein] inhibits the reaction [the compound results in decreased abundance of NADP] (PMID 17669606)
- [benzamide results in decreased activity of PARP1 protein] inhibits the reaction [the compound results in decreased abundance of NAD] (PMID 17669606)
- [benzamide results in decreased activity of PARP1 protein] inhibits the reaction [the compound results in decreased abundance of NADP] (PMID 17669606)
- [coumarin results in decreased activity of PARP1 protein] inhibits the reaction [the compound results in decreased abundance of NAD] (PMID 17669606)
- [coumarin results in decreased activity of PARP1 protein] inhibits the reaction [the compound results in decreased abundance of NADP] (PMID 17669606)
- the compound results in increased ADP-ribosylation of and results in increased activity of PARP1 protein (PMID 17669606)
- [the compound co-treated with 2-methyl-2H-pyrazole-3-carboxylic acid (2-methyl-4-o-tolylazophenyl)amide] results in increased expression of PARP11 mRNA (PMID 29704546)
- Cycloheximide inhibits the reaction [the compound results in decreased expression of PAX3 mRNA] (PMID 11007951)
- [Estradiol co-treated with the compound] results in increased expression of PCDH8 mRNA (PMID 19619570)
- [the compound co-treated with Cycloheximide] results in increased expression of PCGF1 mRNA (PMID 19684285)
- [Endosulfan co-treated with the compound] results in decreased expression of PCK2 mRNA (PMID 26159488)
- [the compound co-treated with 2-methyl-2H-pyrazole-3-carboxylic acid (2-methyl-4-o-tolylazophenyl)amide] results in increased expression of PCK2 mRNA (PMID 29704546)
- [the compound co-treated with 2-methyl-2H-pyrazole-3-carboxylic acid (2-methyl-4-o-tolylazophenyl)amide] results in decreased expression of PCNA mRNA (PMID 29704546)
- [the compound co-treated with 2-methyl-2H-pyrazole-3-carboxylic acid (2-methyl-4-o-tolylazophenyl)amide] results in increased expression of PCNX2 mRNA (PMID 29704546)
- [Estradiol co-treated with the compound] results in decreased expression of PCOLCE2 mRNA (PMID 19619570)
- [Estradiol co-treated with the compound] results in decreased expression of PCP4 mRNA (PMID 19619570)
- [the compound co-treated with 2-methyl-2H-pyrazole-3-carboxylic acid (2-methyl-4-o-tolylazophenyl)amide] results in decreased expression of PCSK9 mRNA (PMID 29704546)
- Cycloheximide inhibits the reaction [the compound results in increased expression of PDCD2 mRNA] (PMID 11007951)
- [Endosulfan co-treated with the compound] results in decreased expression of PDE8B mRNA (PMID 26159488)
- 2-methyl-2H-pyrazole-3-carboxylic acid (2-methyl-4-o-tolylazophenyl)amide inhibits the reaction [the compound results in increased expression of PDGFA mRNA] (PMID 23625689)
- 2-methyl-2H-pyrazole-3-carboxylic acid (2-methyl-4-o-tolylazophenyl)amide inhibits the reaction [the compound results in increased secretion of PDGFA protein] (PMID 23625689)
- [the compound co-treated with 2-methyl-2H-pyrazole-3-carboxylic acid (2-methyl-4-o-tolylazophenyl)amide] results in increased expression of PDK4 mRNA (PMID 29704546)
- [Estradiol co-treated with the compound] results in decreased expression of PDLIM5 mRNA (PMID 19619570)
- [Estradiol co-treated with the compound] results in increased expression of PDS5B mRNA (PMID 19619570)
- [Estradiol co-treated with the compound] results in decreased expression of PDZK1 mRNA (PMID 19619570)
- [the compound co-treated with 2-methyl-2H-pyrazole-3-carboxylic acid (2-methyl-4-o-tolylazophenyl)amide] results in decreased expression of PEDS1-UBE2V1 mRNA (PMID 29704546)
- [Estradiol co-treated with the compound] results in increased expression of PELI1 mRNA (PMID 19619570)
- 2-methyl-2H-pyrazole-3-carboxylic acid (2-methyl-4-o-tolylazophenyl)amide inhibits the reaction [the compound results in decreased expression of PFKM mRNA] (PMID 23152189)
- alpha-naphthoflavone inhibits the reaction [the compound results in decreased expression of PFKM mRNA] (PMID 23152189)
- [Endosulfan co-treated with the compound] results in increased expression of PFKP mRNA (PMID 26159488)
- [Endosulfan co-treated with the compound] results in increased expression of PFKP protein (PMID 36753968)
- 2-methyl-2H-pyrazole-3-carboxylic acid (2-methyl-4-o-tolylazophenyl)amide inhibits the reaction [the compound results in decreased expression of PGK1 mRNA] (PMID 23152189)
- alpha-naphthoflavone inhibits the reaction [the compound results in decreased expression of PGK1 mRNA] (PMID 23152189)
- [Endosulfan co-treated with the compound] results in decreased expression of PGLYRP2 mRNA (PMID 26159488)
- 2-methyl-2H-pyrazole-3-carboxylic acid (2-methyl-4-o-tolylazophenyl)amide inhibits the reaction [the compound results in decreased expression of PGM1 mRNA] (PMID 23152189)
- alpha-naphthoflavone inhibits the reaction [the compound results in decreased expression of PGM1 mRNA] (PMID 23152189)
- [Estradiol co-treated with the compound] results in decreased expression of PGR mRNA (PMID 19619570)
- PGR protein results in increased susceptibility to the compound (PMID 22266097)
- the compound inhibits the reaction [Estradiol results in increased expression of PGR mRNA] (PMID 10822009, 11179685)
- [the compound co-treated with 2-methyl-2H-pyrazole-3-carboxylic acid (2-methyl-4-o-tolylazophenyl)amide] results in decreased expression of PHLDA2 mRNA (PMID 29704546)
- Cycloheximide promotes the reaction [the compound results in decreased expression of PI4KA mRNA] (PMID 11007951)
- Cycloheximide inhibits the reaction [the compound results in decreased expression of PIGH mRNA] (PMID 11007951)
- Cycloheximide inhibits the reaction [the compound results in decreased expression of PIGK mRNA] (PMID 11007951)
- Cycloheximide inhibits the reaction [the compound results in decreased expression of PIK3C3 mRNA] (PMID 11007951)
- Cycloheximide inhibits the reaction [the compound results in decreased expression of PIK3CG mRNA] (PMID 11007951)
- [Estradiol co-treated with the compound] results in increased expression of PIK3R3 mRNA (PMID 19619570)
- [the compound co-treated with Cycloheximide] results in increased expression of PILRB mRNA (PMID 19684285)
- [Estradiol co-treated with the compound] results in increased expression of PIP5K1B mRNA (PMID 19619570)
- [Estradiol co-treated with the compound] results in decreased expression of PISD mRNA (PMID 19619570)
- [Endosulfan co-treated with the compound] results in decreased expression of PKLR mRNA (PMID 26159488)
- 2-methyl-2H-pyrazole-3-carboxylic acid (2-methyl-4-o-tolylazophenyl)amide inhibits the reaction [the compound results in decreased expression of PKM mRNA] (PMID 23152189)
- alpha-naphthoflavone inhibits the reaction [the compound results in decreased expression of PKM mRNA] (PMID 23152189)
- [Endosulfan co-treated with the compound] results in decreased expression of PLA2G12B mRNA (PMID 26159488)
- Cycloheximide inhibits the reaction [the compound results in increased expression of PLA2G1B mRNA] (PMID 11007951)
- 1-(5-Isoquinolinesulfonyl)-2-Methylpiperazine inhibits the reaction [the compound results in increased expression of PLA2G4A mRNA] (PMID 18938131)
- 4-(4-fluorophenyl)-2-(4-hydroxyphenyl)-5-(4-pyridyl)imidazole inhibits the reaction [the compound results in increased phosphorylation of PLA2G4A protein] (PMID 25797602)
- arachidonyltrifluoromethane inhibits the reaction [the compound results in increased expression of PLA2G4A mRNA] (PMID 18938131, 19162293)
- EGTA acetoxymethyl ester inhibits the reaction [the compound results in increased expression of PLA2G4A mRNA] (PMID 19162293)
- methyl arachidonylfluorophosphonate inhibits the reaction [the compound results in increased expression of PLA2G4A mRNA] (PMID 18938131)
- N-(2-(4-bromocinnamylamino)ethyl)-5-isoquinolinesulfonamide inhibits the reaction [the compound results in increased expression of PLA2G4A mRNA] (PMID 18938131)
- [Nifedipine co-treated with 2-aminoethoxydiphenyl borate] inhibits the reaction [the compound results in increased expression of PLA2G4A mRNA] (PMID 18938131)
- Nifedipine inhibits the reaction [the compound results in increased expression of PLA2G4A mRNA] (PMID 19162293)
- the compound results in increased phosphorylation of and results in increased activity of PLA2G4A protein (PMID 19162293)
- [Estradiol co-treated with the compound] results in decreased expression of PLAT mRNA (PMID 19619570)
- the compound inhibits the reaction [Estradiol results in increased secretion of PLAT protein] (PMID 3119194)
- [Estradiol co-treated with the compound] results in decreased expression of PLAUR mRNA (PMID 19619570)
- [Estradiol co-treated with the compound] results in decreased expression of PLD1 mRNA (PMID 19619570)
- [the compound co-treated with Cycloheximide] results in increased expression of PLD3 mRNA (PMID 19684285)
- Cycloheximide inhibits the reaction [the compound results in decreased expression of PLN mRNA] (PMID 11007951)
- [Estradiol co-treated with the compound] results in decreased expression of PLPP3 mRNA (PMID 19619570)
- [Estradiol co-treated with the compound] results in increased expression of PLSCR1 mRNA (PMID 19619570)
- [Estradiol co-treated with the compound] results in decreased expression of PMAIP1 mRNA (PMID 19619570)
- [the compound co-treated with 2-methyl-2H-pyrazole-3-carboxylic acid (2-methyl-4-o-tolylazophenyl)amide] results in decreased expression of PMEPA1 mRNA (PMID 29704546)
- [Estradiol co-treated with the compound] results in increased expression of PMP22 mRNA (PMID 19619570)
- [Triiodothyronine co-treated with the compound] results in decreased expression of POLG mRNA (PMID 14761676)
- [Endosulfan co-treated with the compound] results in decreased expression of PON1 mRNA (PMID 26159488)
- [the compound co-treated with Cycloheximide] results in increased expression of PPAN mRNA (PMID 19684285)
- [Estradiol co-treated with the compound] results in increased expression of PPARG mRNA (PMID 19619570)
- [Estradiol co-treated with the compound] results in decreased expression of PPM1E mRNA (PMID 19619570)
- [Estradiol co-treated with the compound] results in increased expression of PPP1R2 mRNA (PMID 19619570)
- [Estradiol co-treated with the compound] results in increased expression of PPP1R3C mRNA (PMID 19619570)
- Cycloheximide inhibits the reaction [the compound results in decreased expression of PPP3CB mRNA] (PMID 11007951)
- [the compound co-treated with Cycloheximide] results in increased expression of PPP4R3B mRNA (PMID 19684285)
- Cycloheximide inhibits the reaction [the compound results in increased expression of PRDX4 mRNA] (PMID 11007951)
- [the compound co-treated with 2-methyl-2H-pyrazole-3-carboxylic acid (2-methyl-4-o-tolylazophenyl)amide] results in increased expression of PREPL mRNA (PMID 29704546)
- Acetylcysteine inhibits the reaction [the compound results in increased expression of and results in increased phosphorylation of PRKAA1 protein] (PMID 36534932)
- dorsomorphin inhibits the reaction [the compound results in increased expression of and results in increased phosphorylation of PRKAA1 protein] (PMID 36534932)
- the compound results in increased expression of and results in increased phosphorylation of PRKAA1 protein (PMID 36534932)
- [Estradiol co-treated with the compound] results in decreased expression of PRKAR2B mRNA (PMID 19619570)
- calphostin C inhibits the reaction [the compound results in increased activity of PRKCA protein] (PMID 19121332)
- [Estradiol co-treated with the compound] results in decreased expression of PRKCA mRNA (PMID 19619570)
- the compound results in increased phosphorylation of and results in increased activity of PRKCA protein (PMID 19121332)
- [the compound co-treated with Cycloheximide] results in increased expression of PRKCB mRNA (PMID 19684285)
- PRKCQ protein mutant form results in decreased susceptibility to the compound (PMID 15691325)
- the compound promotes the reaction [VAV1 protein binds to PRKCQ protein] (PMID 20561557)
- Cycloheximide inhibits the reaction [the compound results in increased expression of PRKCZ mRNA] (PMID 11007951)

Compound: Tetrachlorodibenzodioxin (MeSH D013749)
